EC 3.4.22.56: caspase-3 (BRENDA) (part 3 of 13)
Reaction: strict requirement for an Asp residue at positions P1 and P4. It has a preferred cleavage sequence of Asp-Xaa-Xaa-Asp-/- with a hydrophobic amino-acid residue at P2 and a hydrophilic amino-acid residue at P3, although Val or Ala are also accepted at this position

Natural substrates and products (continued):
- enzyme regulation in response to damaging agents like ethanol and acetylsalicylic acid in gastric mucosa, overview; Rattus norvegicus [Mustonen 2009]
- external lactic acid induces apoptosis via the caspase-dependent pathway activating caspase-3, -8, and -9, and the caspase-independent pathway causing increased expressions of AIF and EndoG, overview; Homo sapiens [Hsiao 2009]
- homocysteine-mediated EPC toxicity is due to apoptosis involving caspase-8, cytochrome c release, and caspase-3 activation. Vitamin B6, and B9 significantly impair homocysteine-mediated EPC caspase-3 activation in vitro, overview; Homo sapiens [Alam 2009]
- human adenovirus type 5 early region 1A, E1A, significantly inhibits the cell proliferation of HeLa by the apoptosis induction through HER-2/Neu/caspase-3 pathway, overview; Homo sapiens [Shen 2008]
- hypertonicity-induced cation channels, HICC, inhibition by flufenamate and silencing of alpha-ENaC increases the rate of apoptosis in HepG2 cells via activation of caspase-3 or caspase-7; Homo sapiens [Bondarava 2009]
- increased cytosolic cytochrome c and subsequently caspase-3 activation are additional signs of neuronal death via the mitochondrial pathway. Bradykinin administration significantly attenuates ischemia-induced neuronal death, and also suppresses the release of MnSOD, and cytochrome c, and prevents caspase-3 activation; Rattus norvegicus [Danielisova 2009]
- initial activation of caspase-3 causes degradation of glutaredoxin-1, resulting in S-glutathionylation of Fas at cysteine 294, which subsequently enhances binding of FasL, aggregation of Fas, accumulation of Fas in lipid rafts, DISC assembly, and further activation of caspases, causing a propagation of apoptotic cell death. activation of caspases is required for degradation of glutaredoxin-1 and S-glutathionylation of Fas, engagement of Fas causes a rapid activation of caspase-8. Overexpression of Grx1 prevents increases in S-glutathionylation of Fas and attenuates caspase activation and apoptosis in response to receptor ligation. Cleaved caspase-8 and -3 demonstrate an association between active caspases and Grx1 in cells after ligation of Fas, whereas in control cells, these associations are not observed, regulation, overview; Homo sapiens [Anathy 2009]
- inotodiol, a lanostane triterpenoid, from Inonotus obliquus, inhibits P388 cell proliferation through caspase-3-dependent apoptosis; Mus musculus [Nomura 2008]
- insulin inhibits caspase-3 activity in renal tubular epithelial cells via the PI3-kinase/Akt pathway; Homo sapiens [Meier 2008]
- interaction of Hsp27 with the caspase-3 prodomain inhibits the second proteolytic cleavage necessary for caspase-3 activation; Homo sapiens [Voss 2007]
- lipopeptide-induced apoptosis in MCF-7 cells is associated with caspase-3; Homo sapiens [Cao 2009]
- mechanisms of plasma free fatty acid-triggered vascular smooth muscle cell-apoptosis essentially include activation of caspase-3, overview; Homo sapiens [Artwohl 2009]
- mycotoxin citrinin has a strong impact on the expression levels of diverse proteins including the caspase-3, citrinin-directed caspase 3 activation involves MAPK signaling pathways, overview; Homo sapiens [Chang 2009]
- netrin-1 siRNA-induced H-358 cell death is mediated by caspase-3 and -9 activities, but not by caspase-8 activity; Homo sapiens [Delloye-Bourgeois 2009]
- nonobese diabetic mouse acinar cells at 16 weeks show increased caspase 3 activity, as well as increased expression of TNF-alpha receptor1, increased Bax, tumour protein 53-induced nuclear protein1alpha, and chromatin condensation, apoptosis patterns, overview; Mus musculus [Calafat 2009]
- the apoptotic effect of cisplatin is caspase-dependent. Caspase-3 inhibitors prevent HA14-1-induced apoptosis in follicular lymphoma B cells; Homo sapiens [Arisan 2009]
- the extrinsic death receptor pathway of apoptosis proceeding entirely via an intrinsic, Bcl-2-controlled, mitochondrial pathway, does not rely on caspase-9 and requires only limited activation of caspase-3 relative to other chemotherapeutic drugs, overview; Homo sapiens [Bairey 2009]
- 19 S proteasome + H2O -> ? (caspase-3 specifically cleaves the 19 S component of 26 S proteasome Rpt2, Rpt6, and Rpn2 in skeletal muscle stimulating proteasome activity); Mus musculus [Wang 2010b]
- anamorsin + H2O -> ? (specifically cleaved by caspase-3 at DSVD209 L generating 25- and 10-kDa fragments); Homo sapiens [Yun 2014]
- beta-catenin + H2O -> ? (processing of beta-catenin, production of a 70000 Da fragment); Mus musculus [van de Craen 1999]
- beta-N-acetylglucosaminidase + H2O -> ? (cleavage during apoptosis into two fragments during apoptosis, an N-terminal fragment containing the O-GlcNAcase active site and a C-terminal fragment containing a region with homology to GCN5 histone acetyltransferases, mutation D413A abrogates cleavage by caspase-3 both in vitro and in vivo. O-GlcNAcase activity is not affected by caspase-3 cleavage because the N- and C-terminal O-GlcNAcase fragments remain associated after the cleavage); Homo sapiens [Butkinaree 2008]
- Bid peptide + H2O -> ?; Rattus norvegicus, Homo sapiens [Aghazadeh 2011, Glazer 2010]
- caspase 9 + H2O -> ? (cleavage by caspase 3 does not result in activation of caspase 9, but enhances apoptosis by alleviating XIAP inhibition of the apical caspase); Homo sapiens [Denault 2007]
- cytokeratine 18 + H2O -> ? (caspase-induced cytokeratine 18 cleavage in apoptotic cell populations); Homo sapiens [Arisan 2009]
- D4-GDI(Rho-GDI 2) + H2O -> ? (differential regulation of the homologous GDP dissociation inhibitors Rho-GDI 1 and D4-GDI during drug-induced apoptosis by proteolysis mediated by caspase-3); Homo sapiens [Essmann 2000]
- eIF4G + H2O -> ? (caspase 3 is capable of cleaving eIF4G as part of the translationally active complex eIF4F, thereby inactivating this complex and subsequently causing inhibition of translation in apoptotic cells); Homo sapiens [Marissen 1998]
- epidermal growth factor receptor + H2O -> ? (cleavage during apoptosis); Homo sapiens [Bae 2001]
- ICAD + H2O -> ? (activity of caspase-activated deoxyribonuclease, CAD, is affected by the caspase 3-mediated cleavage of the CAD inhibitor, ICAD); Homo sapiens [McGonigal 2008]
- mammalian sterile 20-like kinase 1 + H2O -> ? (i.e. Mst1. Caspase 3 preferentially activates extracellular signal-regulated kinase preferentially through 36000 Da cleaved forms of Mst1. The 36000 Da form of Mst1 selectively phosphorylates extracellular signal-regulated kinase); Homo sapiens [Song 2008]
- Mcl-1 + H2O -> ? (antiapoptotic protein. Caspase-3 -mediated Mcl-1 downregulation appears to be responsible for the pro-apoptotic effects of EXEL-0862 on FIP1L1-PDGFRalpha-expressing cells); Homo sapiens [Pan 2007]
- MDM2 oncoprotein + H2O -> ? (because MDM2 functions as a negative regulator of the p53 tumor suppressor and because p53 induces apoptosis in response to a variety of stimuli, this cleavage of MDM2 by CPP32-like proteases may result in deregulation of p53 and contribute directly to the process of apoptotic cell death); Homo sapiens [Erhadt 1997]
- myeloid cell leukemia 1 + H2O -> ? (i.e. Mcl-1, apoptosis induced by tumor necrosis factor-related apoptosis-inducing ligand requires specific cleavage of Mcl-1 at D127 and D157 by enzyme. Removal of N-terminal domain of Mcl-1 by enzyme allows for the maximal mitochondrial perturbation that potentiates apoptosis); Homo sapiens [Weng 2005]
- N-acetyl-DEVD-7-amido-4-methylcoumarin + H2O -> N-acetyl-DEVD + 7-amino-4-methylcoumarin; Homo sapiens [Li 2014]
- nuclear mitotic apparatus protein + H2O -> ?; Homo sapiens [Hirata 1998]
- p65/RelA + H2O -> ? (caspase-3-mediated carboxy-terminal fragment of p65/RelA production, cells producing this truncated p65/RelA do not undergo apoptosis but show a high viability, in spite of caspase-3 activation, overview. The substrate translocate to the nucleus, associates with NF-kappaB1/p50 and IkappaBalpha, but cannot bind -kappaB consensus sites); Homo sapiens [Coiras 2008]
- PAK2 + H2O -> ? (caspase-3 is mainly responsible for the apoptotic cleavage of PAK2 in Fas-stimulated Jurkat cells); Homo sapiens [Hirata 1998]
- poly(ADP-ribose) polymerase + H2O -> 85000 Da fragment + ? (caspase-3 is the predominant poly(ADP-ribose) polymerase cleaving enzyme); Mus musculus, Mus musculus C3H/An [van de Craen 1997]
- pro-caspase-6 + H2O -> ? (caspase-8 activates caspase-3, and caspase-3 in turn activates caspase-6. Caspase 3 has a major role in nuclear apoptosis); Homo sapiens [Hirata 1998]
- pro-interleukin-18 + H2O -> IL18 + ? (virus infection by influenzy A or Sendai virus induces proteolytic processing of IL-18 in human macrophages via caspase-1 and caspase-3 activation); Homo sapiens [Pirhonen 2001]
- pro-Mch2alpha + H2O -> ? (the enzyme processes pro-Mch2alpha at three aspartate processing sites, Asp23, Asp179, and Asp193, to produce the large p18 and small p11 subunits of the mature Mch2alpha enzyme. Mch2alpha is a downstream protease activated in CPP32- and granzyme B-mediated apoptosis); Homo sapiens [Srinivasula 1996]
- pro-Mch6 + H2O -> ? (the enzyme processes proMch6 preferentially at Asp330 to generate two subunits of molecular masses 37000 Da and 10000 Da. Mch6 is a downstream protease activated in CPP32- and granzyme B-mediated apoptosis); Homo sapiens [Srinivasula 1996]
- procaspase-3 + H2O -> caspase-3 + ?; Rattus norvegicus, Homo sapiens [Aghazadeh 2011, Glazer 2010]
- procaspase-6 + H2O -> caspase-6 + ?; Homo sapiens [Nakatsumi 2010]
- procaspase-6 + H2O -> caspase-6 + ? (activation requires caspase-3); Mus musculus, Homo sapiens [Jin 2009]
- protein kinase Cdelta + H2O -> ? (protein kinase Cdelta plays a major role in the regulation of cell apoptosis and survival. PKCdelta is cleaved by caspase 3 to generate a constitutively active catalytic domain that mediates both its apoptotic and anti-apoptotic effects. The phosphorylation of Tyr332 is necessary for the caspase 3-dependent cleavage of protein kinase Cdelta); Homo sapiens [Lu 2007]
- protein kinase Czeta + H2O -> ? (major cleavage site EETD-/-G, also cleaves at DGMD-/-G and DSED-/-L. Caspase-3 is involved in processing of protein kinase Czeta to carboxyl-terminal fragments that are catalytically active and that are degraded by the ubiquitin-proteasome pathway); Homo sapiens [Smith 2000]
- protein phosphatase-1 inhibitor-3 + H2O -> ? (the substrate is an in vivo target of caspase-3 and participates in the apoptotic response to induction by actinomycin D, overview); Homo sapiens [Huang 2008b]
- RelB + H2O -> ? (the Asp205 site in RelB is specifically cleaved by caspase-3 in vinblastine-treated HAT-1080 cells); Homo sapiens [Kuboki 2015]
- RFC140 + H2O -> ? (cleavage of RFC140 during apoptosis inactivates its function in DNA replication and generates truncated forms that further inhibit DNA replication); Homo sapiens [Rheaume 1997]
- Rho-GDI 1 + H2O -> ? (differential regulation of the homologous GDP dissociation inhibitors Rho-GDI 1 and D4-GDI during drug-induced apoptosis by proteolysis mediated by caspase-3); Homo sapiens [Essmann 2000]
- Rpt2 + H2O -> ?; Mus musculus [Wang 2010b]
- Rpt5 + H2O -> ? (in myoblasts, Rpt5 is sensitive to caspase-3-induced cleavage but in myotubes, it is not sensitive. Caspase-3 cleavage of Rpt5 is responsible for the difference in the patterns of proteasome subunit cleavage in myoblasts compared with myotubes); Mus musculus [Wang 2010b]
- Rpt6 + H2O -> ?; Mus musculus [Wang 2010b]
- SETbeta + H2O -> ?; Homo sapiens [Nakatsumi 2010]
- tau protein + H2O -> ? (cleavage by caspase-3 is a crucial upstream event associated with Tau self-assembly leading to Alzheimer's Disease pathogenesis); Homo sapiens [Sandhu 2017]
- topoisomerase I + H2O -> ? (cleavage at DDVD146-/-Y and EEED170-/-G); Homo sapiens [Samejima 1999]
- transcription factor Pax7 + H2O -> ? (compensatory growth and regeneration of skeletal muscle is dependent on the resident stem cell population, satellite cells (SCs). Self-renewal and maintenance of the SC niche is coordinated by the paired-box transcription factor Pax7. Continued expression of this protein inhibits the myoblast differentiation program. Caspase 3 cleavage inactivation of Pax7 is a crucial step for terminating the self-renewal process); Mus musculus [Dick 2015]

Substrates and products:
- caspase-3 causes chromatin condensation through DNA fragmentation; Mus musculus [Calafat 2009]
- caspase-3 cleaves the the DEVD sequence; Homo sapiens [Wu 2011]
- caspase-3 is an effector caspase; Homo sapiens [Arisan 2009]
- caspase-3 recognizes various P4 residues in its numerous protein substrates, Asp is the most frequent P4 residue in peptide substrates. Although a wide variety of P4 residues in the cellular proteins are cleaved by caspase-3. Hydrophobic residues appear in the relative frequency of Val-Ala-Leu-Met-Phe-Ile/Cys in descending order. The P4 residues forms favorable hydrophobic interactions in two separate hydrophobic regions of the binding site. The side chains of P4 Ile and Tyr form hydrophobic interactions with caspase-3 residues Trp206 and Trp214 within a non-polar pocket of the S4 subsite, while P4 Trp interacts with Phe250 and Phe252 that can also form the S5 subsite, adaptability of caspase-3 for binding diverse P4 residues, substrate specificity, overview; Homo sapiens [Fang 2009]
- caspases contain a reactive cysteine critical for enzymatic activity. Increased S-glutathionylation of Fas, caspase-3 activity, and cell death in cells lacking Grx1; Homo sapiens [Anathy 2009]
- no cleavage of Nogo-B; Homo sapiens [Schweigreiter 2007]
- procaspase-3 is activated by caspase-9 and caspase-8; Rattus norvegicus [Guerleyen 2009]
- the aspartic acid residue in position P1 is a nearly absolute requirement for the caspase activity, at least three additional amino acids at positions P2 to P4 are required to complete the specificity; Homo sapiens [Valanne 2008]
- the caspase-3 cleavage site is present within the ATPase domain of Rpt subunits; Mus musculus [Wang 2010b]
- the preferred cleavage sequence is DEVD-/-; Homo sapiens [Thornberry 1997]
- 19 S proteasome + H2O -> ?; Mus musculus [Wang 2010b]
- 5'-tetramethylrhodamine-5(6)-carboxamide-DEVD-cyanine 5 + H2O -> ?; Homo sapiens [Lee 2014]
- 70kDa U1 small ribonucleoprotein + H2O -> ? (cleavage site is DGPD-/-); Homo sapiens [Thornberry 1997]
- Ac-Asp-Glu-Val-Asp-7-amido-4-methylcoumarin + H2O -> Ac-Asp-Glu-Val-Asp + 7-amino-4-methylcoumarin; Mammalia [Van Kersavond 2019]
- Ac-DEVD-4-methylcoumarin 7-amide + H2O -> Ac-DEVD + 7-amino-4-methylcoumarin (an artificial caspase-3 substrate); Homo sapiens [Wang 2010a]
- Ac-DEVD-4-nitroanilide + H2O -> Ac-DEVD + 4-nitroaniline; Rattus norvegicus, Crassostrea gigas, Macrobrachium nipponense [Chen 2011, Xu 2016, Sun 2017]
- Ac-DEVD-4-nitroanilide + H2O -> Ac-DEVD + 4-nitroaniline (an artificial caspase-3 substrate); Larimichthys crocea [Li 2011]
- Ac-DEVD-7-amido-4-methylcoumarin + H2O -> Ac-DEVD + 7-amino-4-methylcoumarin; Homo sapiens [Frydrych 2008]
- Ac-DEVD-7-amido-4-methylcoumarin + H2O -> Ac-DEVD + 7-amino-4-methylcoumarin (the active site of caspase-3 is located at Cys163, which plays a key role in substrate hydration); Rattus norvegicus [Shimmyo 2008]
- Ac-DMQD-4-nitroanilide + H2O -> Ac-DMQD + 4-nitroaniline (weak substrate); Crassostrea gigas [Xu 2016]
- Ac-IETD-4-nitroanilide + H2O -> Ac-IETD + 4-nitroaniline (an artificial caspase-8 substrate, low activity); Larimichthys crocea [Li 2011]
- Ac-LEHD-4-nitroanilide + H2O -> Ac-LEHD + 4-nitroaniline (an artificial caspase-9 substrate, low activity); Larimichthys crocea [Li 2011]
- Ac-VDQQD-4-nitroanilide + H2O -> Ac-VDQQD + 4-nitroaniline (weak substrate); Crassostrea gigas [Xu 2016]
- acetyl-Asp-Glu-Val-Asp-4-nitroanilide + H2O -> acetyl-Asp-Glu-Val-Asp + 4-nitroaniline; Mus musculus [Calafat 2009]
- acetyl-Asp-Glu-Val-Asp-7-amido-4-trifluoromethylcoumarin + H2O -> acetyl-Asp-Glu-Val-Asp + 7-amino-4-trifluoromethylcoumarin; Mus musculus, Homo sapiens [Jin 2009]
- acetyl-Asp-Glu-Val-Asp-p-nitroanilide + H2O -> ?; Homo sapiens [Casely-Hayford 2009]
- acetyl-Asp-Glu-Val-Asp-p-nitroanilide + H2O -> acetyl-Asp-Glu-Val-Asp + p-nitroaniline; Mus musculus, Homo sapiens [Kiang 2007, Wales 2007]
- acetyl-CDEVDK + H2O -> acetyl-CDEVD + Lys; Homo sapiens [Valanne 2008]
- acetyl-DEVD-4-methylcoumarin-7-amide + H2O -> acetyl-DEVD + 7-amino-4-methylcoumarin; Danio rerio [Valencia 2007]
- acetyl-DEVD-4-nitroanilide + H2O -> acetyl-DEVD + 4-nitroaniline; Homo sapiens [Talanian 1997, Essmann 2000, Perry 1997, Chen 2006]
- acetyl-DEVD-4-trifluoromethylcoumarin-7-amide + H2O -> ?; Homo sapiens [Aulabaugh 2007]
- acetyl-DEVD-7-amido-4-methylcoumarin + H2O -> acetyl-DEVD + 7-amino-4-methylcoumarin; Homo sapiens [Lee 2000, Mohr 1997, Schlegel 1996, Shin 2001, Mittl 1997, Tawa 2006, Kravchenko 2005, Sliskovic 2006, Okun 2006]
- acetyl-DEVD-7-amido-4-methylcoumarin + H2O -> acetyl-DEVD + 7-amino-4-methylcoumarin (DEVD is the optimal tetrapeptide recognition motif); Homo sapiens [Garcia-Calvo 1999]

References:
[Srinivasula 1996] Srinivasula, S.M.; Fernandes-Alnemri, T.; Zangrilli, J.; Robertson, N.; Armstrong, R.C.; Wang, L.; Trapani, J.A.; Tomaselli, K.J.; Litwack, G.; Alnemri E.S. The Ced-3/interleukin 1beta converting enzyme-like homolog Mch6 and the lamin-cleaving enzyme Mch2alpha are substrates for the apoptotic mediator CPP32 (1996), J. Biol. Chem., 271, 27099-27106.
[Garcia-Calvo 1999] Garcia-Calvo, M.; Peterson, E.P.; Rasper, D.M.; Vaillancourt, J.P.; Zamboni, R.; Nicholson, D.W.; Thornberry, N.A. Purification and catalytic properties of human caspase family members (1999), Cell Death Differ., 6, 362-369.
[Thornberry 1997] Thornberry, N.A.; Rano, T.A.; Peterson, E.P.; et al. A combinatorial approach defines specificities of members of the caspase family and granzyme B. Functional relationships established for key mediators of apoptosis (1997), J. Biol. Chem., 272, 17907-17911.
[van de Craen 1999] van de Craen, M.; Berx, G.; van den Brande, I.; Fiers, W.; Declercq, W.; Vandenabeele, P. Proteolytic cleavage of beta-catenin by caspases: an in vitro analysis (1999), FEBS Lett., 458, 167-170.
[van de Craen 1997] van de Craen, M.; Vandenabeele, P.; Declercq, W.; van den Brande, I.; van Loo, G.; Molemans, F.; Schotte, P.; van Criekinge, W.; Beyaert, R.; Fiers, W. Characterization of seven murine caspase family members (1997), FEBS Lett., 403, 61-69.
[Talanian 1997] Talanian, R.V.; Quinlan, C.; Trautz, S.; Hackett, M.C.; Mankovich, J.A.; Banach, D.; Ghayur, T.; Brady, K.D.; Wong, W.W. Substrate specificities of caspase family proteases (1997), J. Biol. Chem., 272, 9677-9682.
[Samejima 1999] Samejima, K.; Svigen, P.A.; Basi, G.S.; Kottke, T.; Mesner, P.W.; Stewart, L.; Durrieu, F.; Poirier, G.G.; Alnemri, E.S.; Champoux, J.J.; Kaufmann, S.H.; Earnshaw, W.C. caspase-mediated cleavage of DNA topoisomerase I at unconventional sites during apoptosis (1999), J. Biol. Chem., 274, 4335-4340.
[Hirata 1998] Hirata, H.; Takahashi, A.; Kobayashi, S.; Yonehara, S.; Sawai, H.; Okazaki, T.; Yamamoto, K.; Sasada, M. Caspases are activated in a branched protease cascade and control didtinct downstream processes in fas-induced apoptosis (1998), J. Exp. Med., 187, 587-600.
[Lee 2000] Lee, D.; Long, S.A.; Adams, J.L.; Chan, G.; et al. Potent and selective nonpeptide inhibitors of caspases 3 and 7 inhibit apoptosis and maintain cell functionality (2000), J. Biol. Chem., 275, 16007-16014.
[Mohr 1997] Mohr, S.; Zech, B.; Lapetina, E.G.; Brune, B. Inhibition of caspase-3 by S-nitrosation and oxidation caused by nitric oxide (1997), Biochem. Biophys. Res. Commun., 238, 387-391.
[Erhadt 1997] Erhadt, P.; Tomaselli, K.J.; Cooper, G.M. Identification of the MDM2 oncoprotein as a substrate for CPP32-like apoptotic proteases (1997), J. Biol. Chem., 272, 15049-15052.
[Marissen 1998] Marissen, W.E.; Lloyd, R.E. Eukaryotic translation initiation factor 4G is targeted for proteolytic cleavage by caspase 3 during inhibition of translation in apoptotic cells (1998), Mol. Cell. Biol., 18, 7565-7574.
[Rheaume 1997] Rheaume, E.; Cohen, L.Y.; Uhlmann, F.; Lazure, C.; Alam, A.; Hurwitz, J.; Sekaly, R.P.; Denis, F. The large subunit of replication factor C is a substrate for caspase-3 in vitro and is cleaved by a caspase-3-like protease during Fas-mediated apoptosis (1997), EMBO J., 16, 6346-6354.
[Schlegel 1996] Schlegel, J.; Peters, I.; Orrenius, S.; Miller, D.K.; Thornberry, N.A.; Yamin, T.T.; Nicholson, D.W. CPP32/apopain is a key interleukin 1beta converting enzyme-like protease involved in Fas-mediated apoptosis (1996), J. Biol. Chem., 271, 1841-1844.
[Shin 2001] Shin, S.; Sung, B.J.; Cho, Y.S.; Kim, H.J.; Ha, N.C.; Hwang, J.I.; Chung, C.W.; Jung, Y.K.; Oh, B.H. An anti-apoptotic protein human survivin is a direct inhibitor of caspase-3 and -7 (2001), Biochemistry, 40, 1117-1123.
[Smith 2000] Smith, L.; Chen, L.; Reyland, M.E.; DeVries, T.A.; Talanian, R.V.; Omura, S.; Smith, J.B. Activation of atypical protein kinase C zeta by caspase processing and degradation by the ubiquitin-proteasome system (2000), J. Biol. Chem., 275, 40620-40627.
[Essmann 2000] Essmann, F.; Wieder, T.; Otto, A.; Muller, E.C.; Dorken, B.; Daniel, P.T. GDP dissociation inhibitor D4-GDI (Rho-GDI 2), but not the homologous rho-GDI 1, is cleaved by caspase-3 during drug-induced apoptosis (2000), Biochem. J., 346, 777-783.
[Perry 1997] Perry, D.K.; Smyth, M.J.; Stennicke, H.R.; Salvesen, G.S.; Duriez, P.; Poirier, G.G.; Hannun, Y.A. Zinc is a potent inhibitor of the apoptotic protease, caspase-3. A novel target for zinc in the inhibition of apoptosis (1997), J. Biol. Chem., 272, 18530-18533.
[Mittl 1997] Mittl, P.R.E.; di Marco, S.; Krebs, J.F.; et al. Structure of recombinant human CPP32 in complex with the tetrapeptide acetyl-Asp-Val-Ala-Asp fluoromethyl ketone (1997), J. Biol. Chem., 272, 6539-6547.
[Pirhonen 2001] Pirhonen, J.; Sareneva, T.; Julkunen, I.; Matikainen, S. Virus infection induces proteolytic processing of IL-18 in human macrophages via caspase-1 and caspase-3 activation (2001), Eur. J. Immunol., 31, 726-733.
[Bae 2001] Bae, S.S.; Choi, J.H.; Oh, Y.S.; Perry, D.K.; Ryu, S.H.; Suh, P.G. Proteolytic cleavage of epidermal growth factor receptor by caspases (2001), FEBS Lett., 491, 16-20.
[Tawa 2006] Tawa, P.; Giroux, A.; Grimm, E.; Han, Y.; Nicholson, D.W.; Xanthoudakis, S. Correlating the fractional inhibition of caspase-3 in NT2 cells with apoptotic markers using an active-caspase-3 enzyme-linked immunosorbent assay (2006), Anal. Biochem., 350, 32-40.
[Kravchenko 2005] Kravchenko, D.V.; Kysil, V.M.; Tkachenko, S.E.; Maliarchouk, S.; Okun, I.M.; Ivachtchenko, A.V. Pyrrolo[3,4-c]quinoline-1,3-diones as potent caspase-3 inhibitors. Synthesis and SAR of 2-substituted 4-methyl-8-(morpholine-4-sulfonyl)-pyrrolo[3,4-c]quinoline-1,3-diones (2005), Eur. J. Med. Chem., 40, 1377-1383.
[Sliskovic 2006] Sliskovic, I.; Mutus, B. Reversible inhibition of caspase-3 activity by iron(III): potential role in physiological control of apoptosis (2006), FEBS Lett., 580, 2233-2237.
[Weng 2005] Weng, C.; Li, Y.; Xu, D.; Shi, Y.; Tang, H. Specific cleavage of Mcl-1 by caspase-3 in tumor necrosis factor-related apoptosis-inducing ligand (TRAIL)-induced apoptosis in Jurkat leukemia T cells (2005), J. Biol. Chem., 280, 10491-10500.
[Okun 2006] Okun, I.; Malarchuk, S.; Dubrovskaya, E.; Khvat, A.; Tkachenko, S.; Kysil, V.; Ilyin, A.; Kravchenko, D.; Prossnitz, E.R.; Sklar, L.; Ivachtchenko, A. Screening for caspase-3 inhibitors: a new class of potent small-molecule inhibitors of caspase-3 (2006), J. Biomol. Screen., 11, 277-285.
[Chen 2006] Chen, Y.H.; Zhang, Y.H.; Zhang, H.J.; Liu, D.Z.; Gu, M.; Li, J.Y.; Wu, F.; Zhu, X.Z.; Li, J.; Nan, F.J. Design, synthesis, and biological evaluation of isoquinoline-1,3,4-trione derivatives as potent caspase-3 inhibitors (2006), J. Med. Chem., 49, 1613-1623.
[Valencia 2007] Valencia, C.A.; Bailey, C.; Liu, R. Novel zebrafish caspase-3 substrates (2007), Biochem. Biophys. Res. Commun., 361, 311-316.
[Denault 2007] Denault, J.B.; Eckelman, B.P.; Shin, H.; Pop, C.; Salvesen, G.S. Caspase 3 attenuates XIAP (X-linked inhibitor of apoptosis protein)-mediated inhibition of caspase 9 (2007), Biochem. J., 405, 11-19.
[Aulabaugh 2007] Aulabaugh, A.; Kapoor, B.; Huang, X.; Dollings, P.; Hum, W.T.; Banker, A.; Wood, A.; Ellestad, G. Biochemical and biophysical characterization of inhibitor binding to caspase-3 reveals induced asymmetry (2007), Biochemistry, 46, 9462-9471.
[Lu 2007] Lu, W.; Lee, H.K.; Xiang, C.; Finniss, S.; Brodie, C. The phosphorylation of tyrosine 332 is necessary for the caspase 3-dependent cleavage of PKCdelta and the regulation of cell apoptosis (2007), Cell. Signal., 19, 2165-2173.
[Song 2008] Song, J.J.; Lee, Y.J. Differential cleavage of Mst1 by caspase-7/-3 is responsible for TRAIL-induced activation of the MAPK superfamily (2008), Cell. Signal., 20, 892-906.
[Kiang 2007] Kiang, J.G.; Bowman, P.D.; Lu, X.; Li, Y.; Wu, B.W.; Loh, H.H.; Tsen, K.T.; Tsokos, G.C. Geldanamycin inhibits hemorrhage-induced increases in caspase-3 activity: role of inducible nitric oxide synthase (2007), J. Appl. Physiol., 103, 1045-1055.
[Voss 2007] Voss, O.H.; Batra, S.; Kolattukudy, S.J.; Gonzalez-Mejia, M.E.; Smith, J.B.; Doseff, A.I. Binding of caspase-3 prodomain to heat shock protein 27 regulates monocyte apoptosis by inhibiting caspase-3 proteolytic activation (2007), J. Biol. Chem., 282, 25088-25099.
[Wales 2007] Wales, S.Q.; Li, B.; Laing, J.M.; Aurelian, L. The herpes simplex virus type 2 gene ICP10PK protects from apoptosis caused by nerve growth factor deprivation through inhibition of caspase-3 activation and XIAP up-regulation (2007), J. Neurochem., 103, 365-379.
[Pan 2007] Pan, J.; Quintas-Cardama, A.; Manshouri, T.; Giles, F.J.; Lamb, P.; Tefferi, A.; Cortes, J.; Kantarjian, H.; Verstovsek, S. The novel tyrosine kinase inhibitor EXEL-0862 induces apoptosis in human FIP1L1-PDGFR-alpha-expressing cells through caspase-3-mediated cleavage of Mcl-1 (2007), Leukemia, 21, 1395-1404.
[Schweigreiter 2007] Schweigreiter, R.; Stasyk, T.; Contarini, I.; Frauscher, S.; Oertle, T.; Klimaschewski, L.; Huber, L.A.; Bandtlow, C.E. Phosphorylation-regulated cleavage of the reticulon protein Nogo-B by caspase-7 at a noncanonical recognition site (2007), Proteomics, 7, 4457-4467.
[Valanne 2008] Valanne, A.; Malmi, P.; Appelblom, H.; Niemelae, P.; Soukka, T. A dual-step fluorescence resonance energy transfer-based quenching assay for screening of caspase-3 inhibitors (2008), Anal. Biochem., 375, 71-81.
[Nomura 2008] Nomura, M.; Takahashi, T.; Uesugi, A.; Tanaka, R.; Kobayashi, S. Inotodiol, a lanostane triterpenoid, from Inonotus obliquus inhibits cell proliferation through caspase-3-dependent apoptosis (2008), Anticancer Res., 28, 2691-2696.
[Fang 2009] Fang, B.; Fu, G.; Agniswamy, J.; Harrison, R.W.; Weber, I.T. Caspase-3 binds diverse P4 residues in peptides as revealed by crystallography and structural modeling (2009), Apoptosis, 14, 741-752.
[McGonigal 2008] McGonigal, K.; Tanha, J.; Palazov, E.; Li, S.; Gueorguieva-Owens, D.; Pandey, S. Isolation and functional characterization of single domain antibody modulators of caspase-3 and apoptosis (2008), Appl. Biochem. Biotechnol., 157, 226-236.
[Calafat 2009] Calafat, M.; Larocca, L.; Roca, V.; Hauk, V.; Pregi, N.; Nesse, A.; Perez Leiros, C. Vasoactive intestinal peptide inhibits tumor necrosis factor-alpha-induced apoptotic events in acinar cells from non-obese diabetic mice submandibular glands (2009), Arthritis Res. Ther., 11, R53.
[Artwohl 2009] Artwohl, M.; Lindenmair, A.; Roden, M.; Waldhaeusl, W.K.; Freudenthaler, A.; Klosner, G.; Ilhan, A.; Luger, A.; Baumgartner-Parzer, S.M. Fatty acids induce apoptosis in human smooth muscle cells depending on chain length, saturation, and duration of exposure (2009), Atherosclerosis, 202, 351-362.
[Cao 2009] Cao, X.H.; Liao, Z.Y.; Wang, C.L.; Cai, P.; Yang, W.Y.; Lu, M.F.; Huang, G.W. Purification and antitumour activity of a lipopeptide biosurfactant produced by Bacillus natto TK-1 (2009), Biotechnol. Appl. Biochem., 52, 97-106.
[Arisan 2009] Arisan, E.D.; Kutuk, O.; Tezil, T.; Bodur, C.; Telci, D.; Basaga, H. Small inhibitor of Bcl-2, HA14-1, selectively enhanced the apoptotic effect of cisplatin by modulating Bcl-2 family members in MDA-MB-231 breast cancer cells (2009), Breast Cancer Res. Treat., 119, 271-281.
[Danielisova 2009] Danielisova, V.; Gottlieb, M.; Nemethova, M.; Krav?ukova, P.; Domorakova, I.; Mechirova, E.; Burda, J. Bradykinin postconditioning protects pyramidal CA1 neurons against delayed neuronal death in rat hippocampus (2009), Cell. Mol. Neurobiol., 29, 871-878.
[Meier 2008] Meier, M.; Nitschke, M.; Hocke, C.; Kramer, J.; Jabs, W.; Steinhoff, J.; Schutt, M. Insulin inhibits caspase-3 activity in human renal tubular epithelial cells via the PI3-kinase/Akt pathway (2008), Cell. Physiol. Biochem., 21, 279-286.
[Mustonen 2009] Mustonen, H.; Puolakkainen, P.; Kemppainen, E.; Kiviluoto, T.; Kivilaakso, E. Taurocholate potentiates ethanol-induced NF-kappaB activation and inhibits caspase-3 activity in cultured rat gastric mucosal cells (2009), Digest. Dis. Sci., 54, 928-936.
[Casely-Hayford 2009] Casely-Hayford, M.A.; Nicholas, S.A.; Sumbayev, V.V. Azinomycin epoxide induces activation of apoptosis signal-regulating kinase 1 (ASK1) and caspase 3 in a HIF-1alpha-independent manner in human leukaemia myeloid macrophages (2009), Eur. J. Pharmacol., 602, 262-267.
[Jin 2009] Jin, D.; Ojcius, D.M.; Sun, D.; Dong, H.; Luo, Y.; Mao, Y.; Yan, J. Leptospira interrogans induces apoptosis in macrophages via caspase-8- and caspase-3-dependent pathways (2009), Infect. Immun., 77, 799-809.
[Bairey 2009] Bairey, O.; Vanichkin, A.; Shpilberg, O. Arsenic-trioxide-induced apoptosis of chronic lymphocytic leukemia cells (2009), Int. J. Lab. Hematol., 32, e77-85.
[Huang 2008b] Huang, H.S.; Lee, E.Y. Protein phosphatase-1 inhibitor-3 is an in vivo target of caspase-3 and participates in the apoptotic response (2008), J. Biol. Chem., 283, 18135-18146.
[Butkinaree 2008] Butkinaree, C.; Cheung, W.D.; Park, S.; Park, K.; Barber, M.; Hart, G.W. Characterization of beta-N-acetylglucosaminidase cleavage by caspase-3 during apoptosis (2008), J. Biol. Chem., 283, 23557-23566.
[Anathy 2009] Anathy, V.; Aesif, S.W.; Guala, A.S.; Havermans, M.; Reynaert, N.L.; Ho, Y.S.; Budd, R.C.; Janssen-Heininger, Y.M. Redox amplification of apoptosis by caspase-dependent cleavage of glutaredoxin 1 and S-glutathionylation of Fas (2009), J. Cell Biol., 184, 241-252.
[Frydrych 2008] Frydrych, I.; Mlejnek, P. Serine protease inhibitors N-alpha-tosyl-L-lysinyl-chloromethylketone (TLCK) and N-tosyl-L-phenylalaninyl-chloromethylketone (TPCK) do not inhibit caspase-3 and caspase-7 processing in cells exposed to pro-apoptotic inducing stimuli (2008), J. Cell. Biochem., 105, 1501-1506.
[Alam 2009] Alam, M.M.; Mohammad, A.A.; Shuaib, U.; Wang, C.; Ghani, U.; Schwindt, B.; Todd, K.G.; Shuaib, A. Homocysteine reduces endothelial progenitor cells in stroke patients through apoptosis (2009), J. Cereb. Blood Flow Metab., 29, 157-165.
[Hsiao 2009] Hsiao, Y.P.; Huang, H.L.; Lai, W.W.; Chung, J.G.; Yang, J.H. Antiproliferative effects of lactic acid via the induction of apoptosis and cell cycle arrest in a human keratinocyte cell line (HaCaT) (2009), J. Dermatol. Sci., 54, 175-184.
[Delloye-Bourgeois 2009] Delloye-Bourgeois, C.; Brambilla, E.; Coissieux, M.M.; Guenebeaud, C.; Pedeux, R.; Firlej, V.; Cabon, F.; Brambilla, C.; Mehlen, P.; Bernet, A. Interference with netrin-1 and tumor cell death in non-small cell lung cancer (2009), J. Natl. Cancer Inst., 101, 237-247.
[Shimmyo 2008] Shimmyo, Y.; Kihara, T.; Akaike, A.; Niidome, T.; Sugimoto, H. Three distinct neuroprotective functions of myricetin against glutamate-induced neuronal cell death: involvement of direct inhibition of caspase-3 (2008), J. Neurosci. Res., 86, 1836-1845.
[Shen 2008] Shen, L.; Zeng, S.; Chen, J.; Zhong, M.; Yang, H.; Yao, R.; Shen, H. E1A inhibits the proliferation of human cervical cancer cells (HeLa cells) by apoptosis induction through activation of HER-2/Neu/caspase-3 pathway (2008), Med. Oncol., 25, 222-228.
[Bondarava 2009] Bondarava, M.; Li, T.; Endl, E.; Wehner, F. alpha-ENaC is a functional element of the hypertonicity-induced cation channel in HepG2 cells and it mediates proliferation (2009), Pflugers Arch., 458, 675-687.
[Guerleyen 2009] Guerleyen, H.; Christiansen, H.; Tello, K.; Dudas, J.; Hermann, R.M.; Rave-Fraenk, M.; Hess, C.F.; Ramadori, G.; Saile, B. Irradiation leads to sensitization of hepatocytes to TNF-alpha-mediated apoptosis by upregulation of IkappaB expression (2009), Radiat. Environ. Biophys., 48, 85-94.
[Coiras 2008] Coiras, M.; Lopez-Huertas, M.R.; Mateos, E.; Alcami, J. Caspase-3-mediated cleavage of p65/RelA results in a carboxy-terminal fragment that inhibits IkappaBalpha and enhances HIV-1 replication in human T lymphocytes (2008), Retrovirology, 5, 109.
[Chang 2009] Chang, C.H.; Yu, F.Y.; Wang, L.T.; Lin, Y.S.; Liu, B.H. Activation of ERK and JNK signaling pathways by mycotoxin citrinin in human cells (2009), Toxicol. Appl. Pharmacol., 237, 281-287.
[Aghazadeh 2011] Aghazadeh, S.; Amini, R.; Yazdanparast, R.; Ghaffari, S.H. Anti-apoptotic and anti-inflammatory effects of Silybum marianum in treatment of experimental steatohepatitis (2011), Exp. Toxicol. Pathol., 63, 569-574.
[Glazer 2010] Glazer, E.S.; Kaluarachchi, W.D.; Massey, K.L.; Zhu, C.; Curley, S.A. Bioengineered arginase I increases caspase-3 expression of hepatocellular and pancreatic carcinoma cells despite induction of argininosuccinate synthetase-1 (2010), Surgery, 148, 310-318.
[Wang 2010a] Wang, Z.; Watt, W.; Brooks, N.A.; Harris, M.S.; Urban, J.; Boatman, D.; McMillan, M.; Kahn, M.; Heinrikson, R.L.; Finzel, B.C.; Wittwer, A.J.; Blinn, J.; Kamtekar, S.; Tomasselli, A.G. Kinetic and structural characterization of caspase-3 and caspase-8 inhibition by a novel class of irreversible inhibitors (2010), Biochim. Biophys. Acta, 1804, 1817-1831.
[Wu 2011] Wu, Y.; Wang, D.; Wang, X.; Wang, Y.; Ren, F.; Chang, D.; Chang, Z.; Jia, B. Caspase 3 is activated through caspase 8 instead of caspase 9 during H2O2-induced apoptosis in HeLa cells (2011), Cell. Physiol. Biochem., 27, 539-546.
[Chen 2011] Chen, G.; Gao, H.; Tang, J.; Huang, Y.; Chen, Y.; Wang, Y.; Zhao, H.; Lin, H.; Xie, Q.; Hong, K.; Li, J.; Yao, X. Benzamides and quinazolines from a mangrove actinomycetes Streptomyces sp. (No. 061316) and their inhibiting caspase-3 catalytic activity in vitro (2011), Chem. Pharm. Bull., 59, 447-451.
[Li 2011] Li, M.; Ding, Y.; Mu, Y.; Ao, J.; Chen, X. Molecular cloning and characterization of caspase-3 in large yellow croaker (Pseudosciaena crocea) (2011), Fish Shellfish Immunol., 30, 910-916.
[Wang 2010b] Wang, X.H.; Zhang, L.; Mitch, W.E.; LeDoux, J.M.; Hu, J.; Du, J. Caspase-3 cleaves specific 19 S proteasome subunits in skeletal muscle stimulating proteasome activity (2010), J. Biol. Chem., 285, 21249-21257.
[Nakatsumi 2010] Nakatsumi, H.; Yonehara, S. Identification of functional regions defining different activity in caspase-3 and caspase-7 within cells (2010), J. Biol. Chem., 285, 25418-25425.
[Lee 2014] Lee, G.H.; Lee, E.J.; Hah, S.S. TAMRA- and Cy5-labeled probe for efficient kinetic characterization of caspase-3 (2014), Anal. Biochem., 446, 22-24.
[Kuboki 2015] Kuboki, M.; Ito, A.; Simizu, S.; Umezawa, K. Activation of apoptosis by caspase-3-dependent specific RelB cleavage in anticancer agent-treated cancer cells: involvement of positive feedback mechanism (2015), Biochem. Biophys. Res. Commun., 456, 810-814.
[Li 2014] Li, Z.; Pan, Y.; Zhong, W.; Zhu, Y.; Zhao, Y.; Li, L.; Liu, W.; Zhou, H.; Yang, C. Synthesis and evaluation of N-acyl-substituted 1,2-benzisothiazol-3-one derivatives as caspase-3 inhibitors (2014), Bioorg. Med. Chem., 22, 6735-6745.
[Yun 2014] Yun, N.; Lee, Y.M.; Kim, C.; Shibayama, H.; Tanimura, A.; Hamanaka, Y.; Kanakura, Y.; Park, I.S.; Jo, A.; Shin, J.H.; Ju, C.; Kim, W.K.; Oh, Y.J. Anamorsin, a novel caspase-3 substrate in neurodegeneration (2014), J. Biol. Chem., 289, 22183-22195.
[Sandhu 2017] Sandhu, P.; Naeem, M.M.; Lu, C.; Kumarathasan, P.; Gomes, J.; Basak, A. Ser422 phosphorylation blocks human Tau cleavage by caspase-3 Biochemical implications to Alzheimers Disease (2017), Bioorg. Med. Chem. Lett., 27, 642-652 .
[Xu 2016] Xu, J.; Jiang, S.; Li, Y.; Li, M.; Cheng, Q.; Zhao, D.; Yang, B.; Jia, Z.; Wang, L.; Song, L. Caspase-3 serves as an intracellular immune receptor specific for lipopolysaccharide in oyster Crassostrea gigas (2016), Dev. Comp. Immunol., 61, 1-12 .
[Sun 2017] Sun, S.; Xuan, F.; Fu, H.; Zhu, J.; Ge, X.; Wu, X. Molecular cloning, characterization and expression analysis of caspase-3 from the oriental river prawn, Macrobrachium nipponense when exposed to acute hypoxia and reoxygenation (2017), Fish Shellfish Immunol., 62, 291-302 .
[Van Kersavond 2019] Van Kersavond, T.; Konopatzki, R.; Chakrabarty, S.; Blank-Landeshammer, B.; Sickmann, A.; Verhelst, S.H.L. Short peptides with uncleavable peptide bond mimetics as photoactivatable caspase-3 inhibitors (2019), Molecules, 24, E206 .
[Dick 2015] Dick, S.A.; Chang, N.C.; Dumont, N.A.; Bell, R.A.; Putinski, C.; Kawabe, Y.; Litchfield, D.W.; Rudnicki, M.A.; Megeney, L.A. Caspase 3 cleavage of Pax7 inhibits self-renewal of satellite cells (2015), Proc. Natl. Acad. Sci. USA, 112, E5246-E5252 .